MRH4 (SGD:S000003032)
GO-CAM causal activity model. Organism: Saccharomyces cerevisiae S288C.

Annotated activities:
- MRH4 has RNA helicase activity [PMID 24206665]
- MRH4 has mitochondrial ribosomal large subunit rRNA binding; input 21S_RRNA [PMID 24206665]
- MRH4 acts in RNA metabolic process [PMID 12702275]
- MRH4 acts in mitochondrial large ribosomal subunit assembly [PMID 24206665, PMID 31053642]
Other statements:
- MRH4 (located in mitochondrial matrix) [PMID 24206665]
- MRH4 (located in mitochondrion) [PMID 12702275]